RPS7 (ribosomal protein S7)
Signalling relations curated in SPIKE. Organism: Homo sapiens.

- Member of: 40S ribosomal complex (complex); Ribosomal proteins (family)
- Interacts with: RAPGEF4 (IP) [PMID 16713569]; ACTB (Y2H) [PMID 17145710]; NEDD8 [PMID 18274552]; YWHAZ [PMID 15161933]; CSNK2B (IP) [PMID 16713569]